Organism: Mus musculus
Source: TRRUST v2
Content: regulatory links found by sentence-based text mining and checked by hand

Targets, direction not stated (1):
- Atn1 (atrophin 1): PMID 16702404

Transcription factor: Nr2e1 (nuclear receptor subfamily 2, group E, member 1)
